Organism: Anoxybacillus flavithermus (strain DSM 21510 / WK1)

Sub-pathway: isopentenyl diphosphate from 1-deoxy-D-xylulose 5-phosphate
Step 5 of 6: 4-hydroxy-3-methylbut-2-en-1-yl diphosphate synthase (flavodoxin), gene ispG (Aflv_0872), UniProt B7GH89, EC 1.17.7.3
  (2E)-4-hydroxy-3-methylbut-2-enyl diphosphate + oxidized [flavodoxin] + H2O + 2 H(+) = 2-C-methyl-D-erythritol 2,4-cyclic diphosphate + reduced [flavodoxin] [RHEA:43604]
  Cofactors: [4Fe-4S] cluster
  Function: Converts 2C-methyl-D-erythritol 2,4-cyclodiphosphate (ME-2,4cPP) into 1-hydroxy-2-methyl-2-(E)-butenyl 4-diphosphate.
  Evidence for the pathway: by sequence model
Step 6 of 6: 4-hydroxy-3-methylbut-2-enyl diphosphate reductase, gene ispH (Aflv_0861), UniProt B7GH78, EC 1.17.7.4
  isopentenyl diphosphate + 2 oxidized [2Fe-2S]-[ferredoxin] + H2O = (2E)-4-hydroxy-3-methylbut-2-enyl diphosphate + 2 reduced [2Fe-2S]-[ferredoxin] + 2 H(+) [RHEA:24488]
  dimethylallyl diphosphate + 2 oxidized [2Fe-2S]-[ferredoxin] + H2O = (2E)-4-hydroxy-3-methylbut-2-enyl diphosphate + 2 reduced [2Fe-2S]-[ferredoxin] + 2 H(+) [RHEA:24825]
  Cofactors: [4Fe-4S] cluster
  Evidence for the pathway: by sequence model

Pathway: isopentenyl diphosphate biosynthesis via DXP pathway (isoprenoid biosynthesis) in Anoxybacillus flavithermus (strain DSM 21510 / WK1).
